One subsystem of iEC1356_Bl21DE3, a genome-scale metabolic model of Escherichia coli BL21(DE3): 24 reactions and 25 genes.
The model file names no subsystems; reactions are grouped by the subsystem or pathway that their identifiers have in BiGG, VMH, KEGG or MetaCyc, so a group may be only a fragment of its pathway.

1. 3-deoxy-D-arabino-heptulosonate 7-phosphate synthetase, EC 2.5.1.54
   D-Erythrose 4-phosphate + H2O + Phosphoenolpyruvate -> 2-Dehydro-3-deoxy-D-arabino-heptonate 7-phosphate + Phosphate  (cytosol)
   Genes: ECD_RS12980 or ECD_RS03680 or ECD_RS08785

2. 3-dehydroquinate synthase, EC 4.2.3.4
   2-Dehydro-3-deoxy-D-arabino-heptonate 7-phosphate -> 3-Dehydroquinate + Phosphate  (cytosol)
   Genes: ECD_RS16910

3. 3-dehydroquinate dehydratase, irreversible, EC 4.2.1.10
   3-Dehydroquinate -> 3-Dehydroshikimate + H2O  (cytosol)
   Genes: ECD_RS08720

4. Shikimate dehydrogenase, EC 1.1.1.25, 1.1.1.282
   3-Dehydroshikimate + H+ + Nicotinamide adenine dinucleotide phosphate - reduced <-> Nicotinamide adenine dinucleotide phosphate + Shikimate  (cytosol)
   Genes: ECD_RS08715 or ECD_RS16355

5. Shikimate kinase, EC 2.7.1.71
   ATP + Shikimate -> ADP + H+ + Shikimate 5-phosphate  (cytosol)
   Genes: ECD_RS16915 or ECD_RS01760

6. 3-phosphoshikimate 1-carboxyvinyltransferase, EC 2.5.1.19
   Phosphoenolpyruvate + Shikimate 5-phosphate <-> 5-O-(1-Carboxyvinyl)-3-phosphoshikimate + Phosphate  (cytosol)
   Genes: ECD_RS04845

7. Chorismate synthase, EC 4.2.3.5
   5-O-(1-Carboxyvinyl)-3-phosphoshikimate -> Chorismate + Phosphate  (cytosol)
   Genes: ECD_RS11685

8. Anthranilate synthase, EC 4.1.3.27
   Chorismate + L-Glutamine -> Anthranilate + L-Glutamate + H+ + Pyruvate  (cytosol)
   Genes: ECD_RS06595 and ECD_RS06600

9. Acetyl-CoA:anthranilate acetyltransferase
   Acetyl-CoA + Anthranilate -> N-Acetylanthranilate + Coenzyme A  (cytosol)
   Genes: ECD_RS07570

10. Anthranilate phosphoribosyltransferase, EC 2.4.2.18
   Anthranilate + 5-Phospho-alpha-D-ribose 1-diphosphate -> Diphosphate + N-(5-Phospho-D-ribosyl)anthranilate  (cytosol)
   Genes: ECD_RS06595

11. Phosphoribosylanthranilate isomerase (irreversible), EC 5.3.1.24
   N-(5-Phospho-D-ribosyl)anthranilate -> 1-(2-Carboxyphenylamino)-1-deoxy-D-ribulose 5-phosphate  (cytosol)
   Genes: ECD_RS06590

12. Indole-3-glycerol-phosphate synthase, EC 4.1.1.48
   1-(2-Carboxyphenylamino)-1-deoxy-D-ribulose 5-phosphate + H+ -> C'-(3-Indolyl)-glycerol 3-phosphate + CO2 + H2O  (cytosol)
   Genes: ECD_RS06590

13. Tryptophan synthase (indoleglycerol phosphate), EC 4.2.1.20
   C'-(3-Indolyl)-glycerol 3-phosphate + L-Serine -> Glyceraldehyde 3-phosphate + H2O + L-Tryptophan  (cytosol)
   Genes: ECD_RS06580 and ECD_RS06585

14. Tryptophanase (L-tryptophan), EC 4.1.99.1
   H2O + L-Tryptophan <-> Indole + Ammonium + Pyruvate  (cytosol)
   Genes: ECD_RS18760

15. Tryptophan synthase (indole), EC 4.2.1.122, 4.2.1.20
   Indole + L-Serine -> H2O + L-Tryptophan  (cytosol)
   Genes: ECD_RS06580 and ECD_RS06585

16. Tryptophan synthase (indoleglycerol phosphate), EC 4.1.2.8, 4.2.1.20
   C'-(3-Indolyl)-glycerol 3-phosphate -> Glyceraldehyde 3-phosphate + Indole  (cytosol)
   Genes: ECD_RS06580 and ECD_RS06585

17. Phenylalanine transaminase, EC 2.6.1.57, 2.6.1.5, 2.6.1.9, 2.6.1.1
   2-Oxoglutarate + L-Phenylalanine <-> L-Glutamate + Phenylpyruvate  (cytosol)
   Genes: ECD_RS20660 or ECD_RS04945 or ECD_RS19075

18. Tyrosine transaminase, EC 2.6.1.57, 2.6.1.5, 2.6.1.9, 2.6.1.1
   2-Oxoglutarate + L-Tyrosine <-> 3-(4-Hydroxyphenyl)pyruvate + L-Glutamate  (cytosol)
   Genes: ECD_RS20660 or ECD_RS04945

19. Chorismate mutase, EC 5.4.99.5
   Chorismate -> Prephenate  (cytosol)
   Genes: ECD_RS12970 or tyrA

20. Prephenate dehydratase, EC 4.2.1.91, 4.2.1.51
   H+ + Prephenate -> CO2 + H2O + Phenylpyruvate  (cytosol)
   Genes: ECD_RS12970

21. Prephenate dehydrogenase, EC 1.3.1.12
   Nicotinamide adenine dinucleotide + Prephenate -> 3-(4-Hydroxyphenyl)pyruvate + CO2 + Nicotinamide adenine dinucleotide - reduced  (cytosol)
   Genes: tyrA

22. Quinate dehydrogenase, EC 1.1.1.24, 1.1.1.282
   Nicotinamide adenine dinucleotide + Quinate <-> 3-Dehydroquinate + 2 H+ + Nicotinamide adenine dinucleotide - reduced  (cytosol)
   Genes: ECD_RS08715

23. Phospho-L-tyrosine phosphatase (periplasmic)
   H2O + Phosphotyrosine -> Phosphate + L-Tyrosine  (periplasm)
   Genes: ECD_RS20670

24. Amidase, EC 3.5.1.4
   H2O + Indole 3 acetamide -> Indole 3 acetate + Ammonium  (cytosol)
   Genes: ECD_RS04635

Subsystem: Tyrosine, Tryptophan, and Phenylalanine Metabolism